# C10orf62
Organism: Homo sapiens
Identifier: Q5T681
Protein name: Uncharacterized protein C10orf62

Regulation collected from pathway and interaction resources:
1. AR (Androgen receptor) regulates transcription of C10orf62 [HTRIdb; PMID 20610535]
2. Binding partners, no direction known: FXR2 [HPRD, IntAct; PMID 16189514, 25416956]; MDFI [HPRD, IntAct; PMID 16189514, 19060904, 19447967, 25416956]

Intercellular roles and location: intracellular